Organism: Bacillus cereus (strain Q1)

Member: Putative 8-amino-7-oxononanoate synthase, gene bioF (BCQ_3907), UniProt B9IWY0, EC 2.3.1.47
  6-carboxyhexanoyl-[ACP] + L-alanine + H(+) = (8S)-8-amino-7-oxononanoate + holo-[ACP] + CO2 [RHEA:42288]
  Cofactors: pyridoxal 5'-phosphate

Sub-pathway: biotin from 7,8-diaminononanoate
Step 2 of 2: Biotin synthase, gene bioB (BCQ_3904), UniProt B9IWX7, EC 2.8.1.6
  (4R,5S)-dethiobiotin + (sulfur carrier)-SH + 2 reduced [2Fe-2S]-[ferredoxin] + 2 S-adenosyl-L-methionine = (sulfur carrier)-H + biotin + 2 5'-deoxyadenosine + 2 L-methionine + 2 oxidized [2Fe-2S]-[ferredoxin] [RHEA:22060]
  Cofactors: [4Fe-4S] cluster, [2Fe-2S] cluster
  Evidence for the pathway: by sequence model

Pathway: biotin biosynthesis (cofactor biosynthesis) in Bacillus cereus (strain Q1).
